A biochemical reaction

## Equation
N-(L-Arginino)succinate <=> Fumarate + L-Arginine

## Compounds
  L-Arginine (C00062, C6H14N4O2)
  Fumarate (C00122, C4H4O4)
  N-(L-Arginino)succinate (C03406, C10H18N4O6)

## Substrate-product pairs
  Fumarate / N-(L-Arginino)succinate (RC00445)
  L-Arginine / N-(L-Arginino)succinate (RC00447)

## Pathways
  Arginine biosynthesis (map00220)
  Alanine, aspartate and glutamate metabolism (map00250)
  Metabolic pathways (map01100)
  Biosynthesis of secondary metabolites (map01110)
  Biosynthesis of amino acids (map01230)

## Modules
  Urea cycle (M00029)
  Arginine biosynthesis, ornithine => arginine (M00844)
  Arginine biosynthesis, glutamate => acetylcitrulline => arginine (M00845)
  Ornithine-ammonia cycle (M00978)

This reaction is 2-(Nomega-L-arginino)succinate arginine-lyase (fumarate-forming).
KEGG reaction R01086

## Enzymes
  argininosuccinate lyase (EC 4.3.2.1)

## Orthologs
  argininosuccinate lyase (argH, ASL, K01755): human ASL; budding yeast ARG4; Arabidopsis AT5G10920; E. coli argH
  argininosuccinate lyase / amino-acid N-acetyltransferase (argHA, K14681)

## Cross-references
  RHEA: 24023
